Pathway figure: Conditional probability table for node D K K1 in
Paper: A pedagogical walkthrough of computational modeling and simulation of Wnt signaling pathway using static causal models in MATLAB. Shriprakash Sinha. EURASIP J Bioinform Syst Biol. 2017 Dec;2017:1. PMC4977324, F6
